TPH2 (Homo sapiens): relations recorded in PhosphoSitePlus

TPH2 has its phosphorylation controlled by PRKACA [PMID 15663479, 17973628, 18339632].